7-Epiloganic acid
KEGG compound C11661

[Properties]
Formula: C16H24O10
Exact mass: 376.1369
Mol weight: 376.36

[Classification]
Lipids > PR  Prenol lipids > PR01 Isoprenoids > PR0102 C10 isoprenoids (monoterpenes) > PR010207 Iridoid, 10-alkyliridoid and secoiridoid monoterpenoids
Glycosides > O-glycosides > Iridoid glycosides

[Cross-references]
PubChem: 13826
ChEBI: 2261
KNApSAcK: C00036652
NIKKAJI: J690.472F
